Organism: Homo sapiens
Source: Exocarta, tissue

Members (4):
CD63, ITGB1, PDCD6IP, TSG101

Category: Stomach cancer cells